Glycan: (Gal)4 (GlcNAc)5 (LFuc)1 (Man)3
KEGG glycan G04019

## Properties
- Mass: 2315.1
- Composition: (Gal)4 (GlcNAc)5 (LFuc)1 (Man)3

## Cross-references
- CCSD
- GlyTouCan: G71125UE
- JCGGDB: JCGG-STR010639
